NrdR regulon
Fervidobacterium nodosum Rt17-B1, RegPrecise 3

Biological process: Deoxyribonucleotide biosynthesis
Effector: Deoxyribonucleotides
Regulator family: NrdR
Regulator locus tag: Fnod_1156
Regulog: NrdR - Thermotogales
Regulator type: Transcription factor
Regulation mode: repressor
Size: 3 genes in 2 operons
Method: comparative genomics reconstruction; positions are relative to the first gene's start codon

Regulated operons:
- nrdG-nrdD. Sites: ATACTATATATAGTGT at -91 (score 5.2); ATTCAATATATTGTTT at -61 (score 5.2). Genes: nrdG (Fnod_1248): Anaerobic ribonucleoside-triphosphate reductase-activating protein; nrdD (Fnod_1249): Anaerobic ribonucleoside-triphosphate reductase (EC 1.17.4.2).
- nrdJ. Sites: TAACTATAAGTTGTGT at -128 (score 4.5); ATACTATATATGGTAT at -98 (score 5.1). Genes: nrdJ (Fnod_0421): B12-dependent ribonucleotide reductase (EC 1.17.4.1).
